MNXR171076: reaction in the MetaNetX namespace

Reaction: O-(ADP-D-ribosyl)-L-seryl-[protein] + H2O = L-seryl-[protein] + ADP-beta-D-ribose
Not balanced or not checked.

The same reaction in each source database:
- Rhea 58256: O-(ADP-D-ribosyl)-L-seryl-[protein] + H2O = ADP-D-ribose + L-seryl-[protein]
